# 2'-Hydroxydaidzein
KEGG compound C02495
Also called: 3-(2,4-Dihydroxyphenyl)-7-hydroxychromen-4-one

[Properties]
* Formula: C15H10O5
* Exact mass: 270.0528
* Mol weight: 270.24

[Reactions]
* 2'-Hydroxydihydrodaidzein + NADP+ <=> 2'-Hydroxydaidzein + NADPH + H+ (R03962, EC 1.3.1.51)
* Daidzein + [Reduced NADPH---hemoprotein reductase] + Oxygen <=> 2'-Hydroxydaidzein + [Oxidized NADPH---hemoprotein reductase] + H2O (R06606, EC 1.14.14.90)

[Pathways]
* Isoflavonoid biosynthesis (map00943)
* Biosynthesis of secondary metabolites (map01110)

[Classification]
* Lipids > PK  Polyketides > PK12 Flavonoids > PK1205 Isoflavonoids
* Phytochemical compounds > Flavonoids > Isoflavonoids > Isoflavones

[Cross-references]
* CAS: 7678-85-5
* PubChem: 5507
* ChEBI: 27479
* LIPIDMAPS: LMPK12050083
* KNApSAcK: C00009383
* J-GLOBAL: J1.005.532F
